Organism: Homo sapiens

Regulation collected from pathway and interaction resources:
[this gene product] ([this gene product]) acts on [this gene product] [HINT, iPTMnet; PMID 31620240, 31868900, 33676185]
DNAJC3 (DnaJ homolog subfamily C member 3) inhibits [this gene product] [SIGNOR; PMID 25329545]
PRKDC (DNA-dependent protein kinase catalytic subunit) inhibits [this gene product] [SPIKE; PMID 19451221]
PRKDC+XRCC6 complex inhibits [this gene product] [SPIKE; PMID 19451221]
AR (Androgen receptor) regulates transcription of [this gene product] [HTRIdb; PMID 20610535]

Intercellular roles and location: intracellular, receptor

Target: EIF2AK4
Identifier: Q9P2K8
Protein name: eIF-2-alpha kinase GCN2